# MFS transporter, MFS domain-containing protein family, molybdate-anion transporter
KEGG ortholog K24175
Symbol: MFSD5

Functional classification
* KEGG Orthology (KO) > Brite Hierarchies > Protein families: signaling and cellular processes > Transporters
* Transporters > Major facilitator superfamily (MFS) > Metal transporters > MFS domain-containing protein family

Genes in model organisms
* Homo sapiens (human): SLC61A1
* Mus musculus (house mouse): Slc61a1
* Caenorhabditis elegans (nematode): samt-1
* Arabidopsis thaliana (thale cress): AT1G64650, AT3G49310, AT4G27720
* Rattus norvegicus (rat): Slc61a1
* Danio rerio (zebrafish): slc61a1
* Oryza sativa japonica (Japanese rice): 4331389, 4349134

Cross-references
* GO: 0015098
* TC: 2.A.1.40

References
* Tejada-Jimenez M et al. Algae and humans share a molybdate transporter. Proc Natl Acad Sci U S A 108:6420-5 (2011) PMID:21464289
